Pathway figure: Manipulating CD4+ T Cell Pathways to Prevent Preeclampsia
Paper: Manipulating CD4+ T Cell Pathways to Prevent Preeclampsia. Eileen J. Murray, et al. Front Bioeng Biotechnol. 2021;9:811417. PMC8789650, F2
Text mining of the figure suggests these Homo sapiens genes: VEGFA, CD4, IL10, IL2, IL6, TNF, IL17RC, PGF, VEGFB, VEGFC, VEGFD, IL17A, EDNRA

Caption: CD4+ T cell pro-inflammation and processes may be targeted in preeclampsia. Induction of anti-inflammatory CD4+ T cells (Th2s) and Tregs, and inhibition of pro-inflammatory CD4+ T cells (Th17s, TH1s) may be one pathway for preeclampsia treatment and prevention. Collectively, modulation of these processes may ameliorate the overly pro-inflammatory immune response in preeclampsia. Shifting the ratio of pro-to anti-inflammatory CD4+ T cells may prevent preeclampsia by allowing proper placentation and reducing resultant oxidative stress. This can be done by 1) promoting an anti-inflammatory milieu (Th2, Treg, IFN-γ, IL-10) with anti-CD28, statins that induce PLGF and VEGF, or 2) inhibiting a pro-inflammatory milieu (Th1, Th17, IL-2, IL-6, IL-17, and TNF-α) with anti-CD28 or spironolactone, or inhibiting sFlt-1using statins. Specific cytokines may also be inhibited, such as IL-6 by anti-TLR5 or anti-IL-6; IL-17 by IL-10, ETA inhibitors, IL-17RC, and anti-IL-17; or TNF-α by anti-TNF-α. The anti-inflammatory CD4+ T cell response may result in tolerance and a healthy pregnancy while the pro-inflammatory CD4+ T cell response may lead to fetal rejection, endothelial dysfunction, and clinical preeclampsia signs. DC, dendritic cells; mAbs, monoclonal antibodies; Th, Helper T cell; Treg, regulatory T cell; IL, interleukin; IFN-γ, interferon gamma; TNF-α, tumor necrosis factor alpha; anti, antibody; ETA, endothelin-1 receptor A; sFlt-1, soluble Fms-like Tyrosine Kinase-1; PLGF, placental growth factor; VEGF, vascular endothelial growth factor; IL-17RC mouse IL-17 receptor C; TLR5, toll like receptor 5. Created with https://biorender.com.
